Chitodextrins (cpd26711) in ModelSEED biochemistry

formula C32H52N4O21R2, charge 0; SMILES *O[C@@H]1O[C@H](CO)[C@@H](O[C@@H]2O[C@H](CO)[C@@H](O[C@@H]3O[C@H](CO)[C@@H](O[C@@H]4O[C@H](CO)[C@@H](O*)[C@H](O)[C@H]4NC(C)=O)[C@H](O)[C@H]3NC(C)=O)[C@H](O)[C@H]2NC(C)=O)[C@H](O)[C@H]1NC(C)=O

Synonyms: a chitin oligosaccharide; a chitodextrin; a chtin fragment

MetaCyc Chitodextrins

Formed in:
- CHITIN <=> Chitodextrins (rxn17919, EC 3.2.1.14)
- Chitodextrins [outside] <=> Chitodextrins [inside] (rxn41804)
- H2O + CHITIN <=> 2 Chitodextrins (rxn44069, EC 3.2.1.14)
- O2 + CHITIN + Donor-H2 <=> H2O + Acceptor + Chitodextrins + Chitin-NAc-D-glucono-1-5-lactone (rxn46805, EC 1.14.99.53)
Consumed in:
- H2O + Chitodextrins <=> Chitobiose (rxn23051, EC 3.2.1.14)
- H2O + Chitodextrins <=> chitotriose (rxn23053, EC 3.2.1.14)
- H2O + Chitodextrins <=> 2 Chitobiose (rxn41574, EC 3.2.1.200, 3.2.1.201)
- H2O + Chitodextrins <=> Chitobiose + chitotriose (rxn43685, EC 3.2.1.202)